Enzyme: KAT5 (lysine acetyltransferase 5)
Organism: Homo sapiens
Source: iPTMnet

Substrates (acetylation sites) (2):
- KAT5 (lysine acetyltransferase 5): K104 (UniProt); K120 (UniProt); K148 (UniProt); K150 (UniProt); K187 (UniProt); K189 (UniProt); K327 (UniProt); PMID 25301942, 24835996
- NR1D2 (nuclear receptor subfamily 1 group D member 2): K162 (UniProt); K163 (UniProt); PMID 17996965
